diacylglyceryl-N,N,N-trimethylhomoserine (18:1(9Z)/18:1(9Z)) (cpd30268) in ModelSEED biochemistry

Formed in:
- 3 S-Adenosyl-L-methionine + diacylglycerolhomoserine (18:1(9Z)/18:1(9Z)) <=> 3 S-Adenosyl-homocysteine + 3 H+ + diacylglyceryl-N,N,N-trimethylhomoserine (18:1(9Z)/18:1(9Z)) (rxn35140)
Consumed in:
- 2 NADH + O2 + 2 H+ + diacylglyceryl-N,N,N-trimethylhomoserine (18:1(9Z)/18:1(9Z)) <=> 2 H2O + 2 NAD + diacylglyceryl-N,N,N-trimethylhomoserine (18:1(9Z)/18:2(9Z,12Z)) (rxn34940)
- 2 NADH + O2 + 2 H+ + diacylglyceryl-N,N,N-trimethylhomoserine (18:1(9Z)/18:1(9Z)) <=> 2 H2O + 2 NAD + diacylglyceryl-N,N,N-trimethylhomoserine (18:2(9Z,12Z)/18:1(9Z)) (rxn34943)